Relations of Homo sapiens AEBP2 in Comparative Toxicogenomics Database, through Pathway Commons
Gene-to-gene relations here were derived automatically, often by joining two papers through a shared chemical. They need not mean that one gene acts on the other.

AEBP2 has its expression controlled by NOG [PMID 27188386].
AEBP2 is affected by FR900359 [PMID 37730182]; N(alpha)-methyl-L-tryptophan [PMID 31054353]; Selenium [PMID 21606628]; aflatoxin B1 [PMID 30157460]; aristolochic acid A [PMID 33212167]; benzo[a]pyrene [PMID 20064835, 22228805, 22316170]; benzo[a]pyrene diol epoxide I [PMID 19150397]; benzo[e]pyrene [PMID 30157460]; caffeine [PMID 35688186]; coumarin [PMID 35688186]; crocidolite asbestos [PMID 29523930]; cyclosporin A [PMID 19770486, 20106945, 25562108]; dorsomorphin [PMID 27188386]; hexadecanoic acid [PMID 28073184]; hydroquinone O-beta-D-glucopyranoside [PMID 17103032]; indometacin [PMID 16984733]; ketoconazole [PMID 36621641]; methapyrilene [PMID 30157460]; phenylmercury acetate [PMID 26272509, 27188386]; sodium arsenite [PMID 30528433]; sunitinib [PMID 31533062]; trichostatin A [PMID 28542535]; valproic acid [PMID 24383497, 24935251, 29154799].